nofun nocod

Organism: Plasmodium falciparum 3D7
Source: Malaria Parasite Metabolic Pathways (MPMP)

Proteins in the map:
- PF3D7_0218900
- PF3D7_0829900
- PF3D7_0830100
- PF3D7_1148100
- PF3D7_1148200
- PF3D7_1148500
- PF3D7_1229200
